Text mining of the figure suggests these Homo sapiens genes: SCAMP3, EGFR, EPS8, STAT3

Caption: Schematic model illustrating the cooperative regulation of EGFR signaling by SCAMP3 and EPS8 in enzalutamide-resistant prostate cancer cells. Upon EGF stimulation, EGFR forms a complex with EPS8 and SCAMP3, promoting downstream activation of STAT3, AKT, and ERK signaling pathways. This effect is more prominent in enzalutamide-resistant LNCap (LNCap–Enz-R) cells compared to parental LNCap cells. Genetic inhibition using shRNA targeting SCAMP3 or EPS8 suppresses this pathway, whereas overexpression via pcDNA transfection enhances EGFR signaling activity. These findings suggest that SCAMP3 and EPS8 act synergistically to modulate EGFR-mediated resistance signaling in advanced prostate cancer
Paper: SCAMP3 and EPS8 Cooperatively Regulate EGFR Signaling to Promote Enzalutamide Resistance and Metastatic Potential in Prostate Cancer. WEI-LUN HUANG, et al. Cancer Genomics Proteomics. 2025;22(6). PMC12577594, F8
Pathway figure: Schematic model illustrating the cooperative regulation of EGFR signaling by SCAMP3 and EPS8 in enzalutamide-resistant prostate cancer cells
